Relations of Homo sapiens ATP6V1F in Recon X, through Pathway Commons
Pathway Commons derived these pairs by rule from the database's reactions. Any PMIDs belong to those reactions, and may not test the pair.

ATP6V1F catalyses a step that follows the step catalysed by ABTB2 [PMID 1657986, 10224039, 12054464, 12628346]; AQP8 [PMID 10224039, 12628346, 15749715]; CA1 [PMID 120192, 234739, 1554744, 2169869, 3080418, 4994926 and 21 more]; CA12 [PMID 7574487, 10224039, 11101628, 11172051, 11676494, 12628346 and 1 more]; CA13 [PMID 120192, 234739, 1554744, 2169869, 3080418, 4994926 and 21 more]; CA2 [PMID 120192, 234739, 1554744, 2169869, 3080418, 4994926 and 21 more]; CA3 [PMID 120192, 234739, 1554744, 2169869, 3080418, 4994926 and 21 more]; CA4 [PMID 7574487, 10224039, 11101628, 11172051, 11676494, 12628346 and 1 more]; CA7 [PMID 120192, 234739, 1554744, 2169869, 3080418, 4994926 and 21 more]; CA9 [PMID 7574487, 10224039, 11101628, 11172051, 11676494, 12628346 and 1 more]; CAT [PMID 1657986, 10224039, 12054464, 12628346]; ITPA [PMID 10224039, 10727395, 12628346]; NME1 [PMID 9572882, 9916796, 9924799, 10224039, 10888887, 12628346 and 3 more]; NME1-NME2 [PMID 10224039, 12628346]; NME2 [PMID 9572882, 9916796, 9924799, 10224039, 10888887, 12628346 and 3 more]; NME3 [PMID 9572882, 9916796, 10224039, 10888887, 12628346, 18157129 and 2 more]; NME4 [PMID 9098850, 9572882, 9916796, 10224039, 10888887, 12628346 and 3 more]; NME5 [PMID 9572882, 9916796, 10224039, 10888887, 12628346, 18157129 and 2 more]; NME6 [PMID 9572882, 9916796, 10224039, 10888887, 12628346, 18157129 and 2 more]; NME7 [PMID 9572882, 9916796, 10224039, 10888887, 12628346, 18157129 and 2 more]; NUDT2 [PMID 7767787, 9479504, 10224039, 12628346]; PKLR [PMID 1896471, 2040271, 3126495, 10224039, 11960989, 12628346 and 5 more]; PKM [PMID 1896471, 2040271, 3126495, 10224039, 11960989, 12628346 and 5 more]; SGPL1 [PMID 1459, 8132483, 10224039, 12628346, 14598172, 18406340]; SLC25A19 [PMID 10224039, 11226231, 12628346].
ATP6V1F catalyses a step that follows the step catalysed by SLC25A4 [PMID 2648994, 5840415, 5857365, 9587671, 10224039, 11809823 and 4 more]; SLC5A1 [PMID 2490366, 8063771, 10224039, 11024018, 11034615, 12628346 and 1 more]; TMEM54 [PMID 10224039, 12628346].
ATP6V1F catalyses a step that precedes the step catalysed by AK1 [PMID 40615, 10224039, 11912132, 12628346, 17662945]; AK5 [PMID 9434148, 10224039, 12628346]; AK7 [PMID 10224039, 12628346]; GUK1 [PMID 177353, 211390, 6248551, 8663313, 10224039, 12628346 and 1 more]; MTAP [PMID 2543672, 3091600, 6785752, 10224039, 12628346, 16000004 and 2 more]; NME1 [PMID 9572882, 9916796, 9924799, 10224039, 10888887, 12628346 and 3 more]; NME1-NME2 [PMID 10224039, 12628346]; NME2 [PMID 9572882, 9916796, 9924799, 10224039, 10888887, 12628346 and 3 more]; NME3 [PMID 9572882, 9916796, 10224039, 10888887, 12628346, 18157129 and 2 more]; NME4 [PMID 9098850, 9572882, 9916796, 10224039, 10888887, 12628346 and 3 more]; NME5 [PMID 9572882, 9916796, 10224039, 10888887, 12628346, 18157129 and 2 more]; NME6 [PMID 9572882, 9916796, 10224039, 10888887, 12628346, 18157129 and 2 more]; NME7 [PMID 9572882, 9916796, 10224039, 10888887, 12628346, 18157129 and 2 more]; PKLR [PMID 1896471, 2040271, 3126495, 10224039, 11960989, 12628346 and 5 more]; PKM [PMID 1896471, 2040271, 3126495, 10224039, 11960989, 12628346 and 5 more]; PYGB [PMID 2667896, 3346228, 10224039, 10949035, 12628346, 17662945]; PYGL [PMID 2667896, 3346228, 10224039, 10949035, 12628346, 17662945]; PYGM [PMID 2667896, 3346228, 10224039, 10949035, 12628346, 17662945]; RRM1 [PMID 10224039, 12628346, 14729598]; RRM2 [PMID 10224039, 12628346, 14729598]; SGPL1 [PMID 1459, 8132483, 10224039, 12628346, 14598172, 18406340]; SLC25A4 [PMID 2648994, 5840415, 5857365, 9587671, 10224039, 11809823 and 4 more]; TMEM54 [PMID 10224039, 12628346].
ATP6V1F controls consumption of ATP(4-) [PMID 10224039, 12628346, 17662945]; water [PMID 10224039, 12628346, 17662945].
ATP6V1F controls production of ADP [PMID 10224039, 12628346]; hydrogenphosphate [PMID 10224039, 12628346, 17662945]; proton [PMID 10224039, 12628346].
ATP6V1F is in a complex with ATP6V0B [PMID 14681455, 32001091, 33065002]; ATP6V0C [PMID 14681455, 32001091, 33065002]; ATP6V0D1; ATP6V0E1; ATP6V1A [PMID 14681455, 32001091, 33065002]; ATP6V1B1; ATP6V1B2; ATP6V1C1; ATP6V1C2; ATP6V1D [PMID 14681455, 32001091, 33065002]; ATP6V1E1; ATP6V1E2; ATP6V1G1; ATP6V1G2; ATP6V1G3; ATP6V1H [PMID 14681455, 32001091, 33065002]; TCIRG1 [PMID 14681455, 32001091, 33065002].